Ccl24: innate immunity interactions
Curated in InnateDB. Organism: Mus musculus.

NR1H3 physically interacts with Ccl24 (physical interaction; Ccl24 dna). chromatin immunoprecipitation assay, macrophage, ascites, PMID 18250151